Organism: Escherichia coli K-12 MG1655
EC: 2.4.99.23
General function: Involved in transferase activity, transferring glycosyl groups
Specific function: Heptose transfer to the lipopolysaccharide core. It transfers the innnermost heptose to [4'-P](3-deoxy-D-manno- octulosonic acid)2-IVA

## Reactions
(KDO)2-lipid A + ADP-L-glycero-beta-D-manno-heptose => Hydrogen ion + Adenosine diphosphate + heptosyl-Kdo2-lipid A + ADP + Heptosyl-KDO2-lipid A
ADP-L-Glycero-D-manno-heptose + KDO2-Lipid A => ADP + Hydrogen ion + heptosyl-kdo2-lipidA

## Pathways
Lipopolysaccharide biosynthesis (ec00540); Lipopolysaccharide biosynthesis (PW000831); lipopolysaccharide biosynthesis II (PW001905); lipopolysaccharide biosynthesis III (PW002059)

## Metabolites
(KDO)2-lipid A; ADP; ADP-L-glycero-beta-D-manno-heptose; ADP-L-Glycero-D-manno-heptose; Heptosyl-KDO2-lipid A; Hydrogen ion; KDO2-Lipid A

## Gene Ontology
Function: catalytic activity; transferase activity; transferase activity, transferring glycosyl groups
Process: lipid biosynthetic process; lipid metabolic process; lipopolysaccharide biosynthetic process; metabolic process; primary metabolic process

## References
PMID 9278503, PMID 8478319, PMID 16738553, PMID 1624462, PMID 8041620

Protein: Lipopolysaccharide heptosyltransferase 1 (rfaC, b3621, UniProt P24173)